Caption: Maillard reaction and acrylic acid pathway for the formation of acrylamide
Paper: Acrylamide and Advanced Glycation End Products in Frying Food: Formation, Effects, and Harmfulness. Arslan Rasool, et al. Foods. 2025 Oct;14(19). PMC12523826, F1
Pathway figure: Acrylamide and Advanced Glycation End Products in Frying Food: Formation, Effects, and Harmfulness
